Enzyme: L-histidine Nalpha-methyltransferase
EC 2.1.1.44
Class: Transferases > Transferring one-carbon groups > Methyltransferases
Systematic name: S-adenosyl-L-methionine:L-histidine Nalpha-methyltransferase (hercynine-forming)
Also called: dimethylhistidine N-methyltransferase; dimethylhistidine methyltransferase; histidine-alpha-N-methyltransferase; S-adenosyl-L-methionine:alpha-N,alpha-N-dimethyl-L-histidine alpha-N-methyltransferase; S-adenosyl-L-methionine:Nalpha,Nalpha-dimethyl-L-histidine Nalpha-methyltransferase

Reaction
- 3 S-adenosyl-L-methionine + L-histidine = 3 S-adenosyl-L-homocysteine + hercynine (overall reaction)
- (1a) S-adenosyl-L-methionine + L-histidine = S-adenosyl-L-homocysteine + Nalpha-methyl-L-histidine
- (1b) S-adenosyl-L-methionine + Nalpha-methyl-L-histidine = S-adenosyl-L-homocysteine + Nalpha,Nalpha-dimethyl-L-histidine
- (1c) S-adenosyl-L-methionine + Nalpha,Nalpha-dimethyl-L-histidine = S-adenosyl-L-homocysteine + hercynine

Reactions in KEGG
- L-Histidine + 3 S-Adenosyl-L-methionine + H+ <=> Hercynine + 3 S-Adenosyl-L-homocysteine (R01169)
- S-Adenosyl-L-methionine + L-Histidine <=> S-Adenosyl-L-homocysteine + Nalpha-Methylhistidine (R10523)
- S-Adenosyl-L-methionine + Nalpha-Methylhistidine <=> S-Adenosyl-L-homocysteine + N,N-Dimethylhistidine (R10524)
- S-Adenosyl-L-methionine + N,N-Dimethylhistidine <=> S-Adenosyl-L-homocysteine + Hercynine (R04436)

Substrates
- S-adenosyl-L-methionine; L-histidine; Nalpha-methyl-L-histidine; Nalpha,Nalpha-dimethyl-L-histidine

Products
- S-adenosyl-L-homocysteine; hercynine; Nalpha-methyl-L-histidine; Nalpha,Nalpha-dimethyl-L-histidine

Pathways
- Histidine metabolism (map00340)
- Metabolic pathways (map01100)

Comment
- Part of the biosynthetic pathway of ergothioneine.

Orthologs
- L-histidine Nalpha-methyltransferase (egtD, K18911)
- L-histidine Nalpha-methyltransferase / hercynylcysteine S-oxide synthase (EGT1, K20246)

History
- EC 2.1.1.44 created 1976, modified 2013

References
- Ishikawa Y and Melville DB. The enzymatic alpha-N-methylation of histidine. J Biol Chem 245:5967-73 (1970) PMID:5484456
- Seebeck FP. In vitro reconstitution of Mycobacterial ergothioneine biosynthesis. J Am Chem Soc 132:6632-3 (2010) PMID:20420449
